Reaction: PMF [side 1] + L-arginine [side 2] + L-ornithine [side 1] = PMF [side 2] + L-arginine [side 1] + L-ornithine [side 2]
Mass and charge balanced. Transport between compartments.
Compounds:
- PMF (MNXM01; mnx:PMF), H, charge 1, SMILES [H+]
- L-arginine (MNXM739527; chebi:32682), C6H15N4O2, charge 1, SMILES NC(=[NH2+])NCCC[C@H]([NH3+])C(=O)[O-]
- L-ornithine (MNXM741175; chebi:46911), C5H13N2O2, charge 1, SMILES [NH3+]CCC[C@H]([NH3+])C(=O)[O-]

The same reaction in each source database:
- BiGG: L-Arginine [cytosol] + H+ [mitochondrion] + Ornithine [mitochondrion] = H+ [cytosol] + Ornithine [cytosol] + L-Arginine [mitochondrion]
- VMH: h [cytosol] + Ornithine [cytosol] + L-arginine [mitochondrion] => h [mitochondrion] + L-arginine [cytosol] + Ornithine [mitochondrion]

Names: Mitochondrial Carrier (MC)
EC numbers: 2.A.29.19.1
Source identifiers: BiGG r2400, VMH r2400
MetaNetX MNXR106280
